EC 2.5.1.18: glutathione transferase (BRENDA) (part 15 of 27)
Subunits in Phanerodontia chrysosporium: homodimer (the GST5118 monomer adopts the GST canonical fold, which consists of an N-terminal thioredoxin-like motif and a C-terminal domain of at least four helices, unique dimeric organization of GST5118, overview) [Mathieu 2012]; x * 26938, isoform GSTO7, calculated from amino acid sequence [Meux 2013]; x * 26938, native isoform GSTO7, mass spectrometry [Meux 2013]; x * 27713, isoform GSTO4, calculated from amino acid sequence [Meux 2013]; x * 30019, native isoform GSTO4, mass spectrometry [Meux 2013]
Molecular weight in Phanerodontia chrysosporium: 26938 Da [Meux 2013]; 30019 Da [Meux 2013]
pH optimum in Phanerodontia chrysosporium: 6.5-8 (assay at) [Mathieu 2012]
Crystal structure in Phanerodontia chrysosporium: purified recombinant selenomethionine-apoGST5118 and native holoGST5118 with bound glutathione, microbatch under oil, paraffin, method at 4°C, 4 Selenomethionine-apoGST5118 crystals appear after 4-5 days from droplets containing 0.002 ml of 15-20 mg/ml protein in TE buffer, and 0.002 ml of precipitating solution containing 30% PEG 8000, 200 mM sodium acetate,and 100 mM sodium cacodylate, pH 6.5. The best crystals of GST5118 in complex with GSH grow after 2 months in droplets containing a mixture of 14 mg/ml protein and 6 mM GSH in TE buffer and precipitating solution containing 30% PEG 8000, 200 mM sodium acetate, and 100 mM HEPES, pH 7.0. X-ray diffraction structure determination and analysis at 1.8-2.0 A resolution, single-wavelength anomalous dispersion, the molecular replacement method fails to solve the protein structure [Mathieu 2012]
Cloning in Phanerodontia chrysosporium: expression of wild-type and mutant GST5118 in Escherichia coli strain BL21(DE3), production of the selenomethionine-substituted GST5118 in a methionine auxotroph strain BL21(DE3)Met- [Mathieu 2012]; expressed in Escherichia coli BL21(DE3) cells [Meux 2013]
Purification in Phanerodontia chrysosporium: recombinant wild-type and mutant GST5118 from Escherichia coli strain BL21(DE3) by ammonium sulfate fractionation, gel filtration, and anion exchange chromatography, followed by dialysis and ultrafiltration [Mathieu 2012]
Names used in Phanerodontia chrysosporium: glutathione S-transferase [Mathieu 2012]; GST [Mathieu 2012]; GST5118 [Mathieu 2012]; GSTO3 (isoform) [Meux 2013]; GSTO4 (isoform) [Meux 2013]; GSTO7 (isoform) [Meux 2013]; omega glutathione transferase [Meux 2013]

Protein in Taenia solium: studied in [Plancarte 2004]; Q3ZJN3 (fragment) [Torres-Rivera 2008a, Torres-Rivera 2008b]; Q8MWS0 [Nava 2007]
Substrates and products in Taenia solium: 1,2-dichloro-4-nitrobenzene + GSH -> ? (at 8% of the activity with 1-chloro-2,4-dinitrobenzene) [Plancarte 2004]; 1-chloro-2,4-dinitrobenzene + GSH -> S-(2,4-dinitrophenyl)glutathione + HCl [Plancarte 2004]; 2,3-hexadienal + GSH -> ? (at 7.5% of the activity with 1-chloro-2,4-dinitrobenzene) [Plancarte 2004]; no activity with either bromosulfophthalein, ethacrynic acid, 1,2-epoxy-3-(p-nitrophenoxy)propane, cumene hydroperoxide or hydrogen peroxide [Plancarte 2004]; trans-2-nonenal + GSH -> ? (at 1% of the activity with 1-chloro-2,4-dinitrobenzene) [Plancarte 2004]; glutathione + 1,2-dichloro-4-nitrobenzene -> ? [Torres-Rivera 2008a, Torres-Rivera 2008b, Nava 2007]; glutathione + 1-chloro-2,4-dinitrobenzene -> S-(2,4-dinitrophenyl)glutathione + HCl [Torres-Rivera 2008a, Nava 2007]; glutathione + bromosulphthalein -> ? [Torres-Rivera 2008a]; glutathione + cumene hydroperoxide -> ? [Torres-Rivera 2008a, Torres-Rivera 2008b]; glutathione + ethacrynic acid -> ? [Torres-Rivera 2008a, Torres-Rivera 2008b]; glutathione + hexa-2,4-dienal -> ? [Torres-Rivera 2008a]; glutathione + trans-2-nonenal -> ? [Torres-Rivera 2008a, Torres-Rivera 2008b, Nava 2007]; glutathione + trans-4-phenyl-3-buten-2-one -> ? [Torres-Rivera 2008a]; no detectable activity with 1,2-epoxy-3-(4-nitrophenoxy) propane [Torres-Rivera 2008a]; glutathione + 1-chloro-2,4-dinitrobenzene -> S-(2,4-dinitrophenyl)glutathione + HCl (preferred substrate) [Torres-Rivera 2008b]; glutathione + hexa 2,4-dienal -> ? [Torres-Rivera 2008b]; no activity with 1,2-epoxy-3-(p-nitrophenoxy)-propane and bromosulfophthalein [Torres-Rivera 2008b]; glutathione + 2,4-hexadienal -> ? [Nava 2007]; glutathione + 4-hydroxynonenal -> ? [Nava 2007]; no activity detected with ethacrynic acid, cumene hydroperoxide, and H2O2 [Nava 2007]
Inhibitors (-) in Taenia solium: bromosulfophthalein (noncompetitive) [Plancarte 2004]; Cibacron blue (noncompetitive) [Plancarte 2004]; Triphenyltin chloride [Plancarte 2004, Torres-Rivera 2008a]; 1-Amino-4-{[4-({4-chloro-6-[(2-sulfophenyl)amino]-1,3,5-triazin-2-yl}amino)-3-sulfophenyl]amino}-9,10-dioxo-9,10-dihydro-2-anthracenesulfonic acid [Torres-Rivera 2008a]; Bromosulphthalein [Torres-Rivera 2008a]; bromosulfophthalein (noncompetitive inhibition) [Nava 2007]; Cibacron blue [Nava 2007]; Rose bengal [Nava 2007]; Triphenyltin chloride (noncompetitive inhibition) [Nava 2007]
Ki in Taenia solium: 0.0005 mM for Cibacron blue [Plancarte 2004]; 0.002 mM for Triphenyltin chloride [Plancarte 2004]; 0.01 mM for bromosulfophthalein [Plancarte 2004]; 0.0055 mM for Triphenyltin chloride [Nava 2007]; 0.0235 mM for bromosulfophthalein [Nava 2007]; 0.0635 mM for Cibacron blue [Nava 2007]; 0.066 mM for Rose bengal [Nava 2007]
IC50 in Taenia solium: 0.00068 mM for Bromosulphthalein [Torres-Rivera 2008a]; 0.00071 mM for Cibacron blue 3GA [Torres-Rivera 2008a]; 0.00632 mM for Triphenyltin chloride [Torres-Rivera 2008a]; 0.008 mM for Triphenyltin chloride [Nava 2007]; 0.0143 mM for Rose bengal [Nava 2007]; 0.0265 mM for Cibacron blue [Nava 2007]; 0.1765 mM for bromosulfophthalein [Nava 2007]
KM in Taenia solium: 0.9 mM for glutathione [Torres-Rivera 2008a]; 2 mM for 1-chloro-2,4-dinitrobenzene [Torres-Rivera 2008a]; 0.2 mM for glutathione (recombinant enzyme, at 25°C) [Torres-Rivera 2008b]; 1.06 mM for 1-chloro-2,4-dinitrobenzene (recombinant enzyme, at 25°C) [Torres-Rivera 2008b]; 0.000161 mM for glutathione (at 25°C) [Nava 2007]; 0.0145 mM for 1-chloro-2,4-dinitrobenzene (at 25°C) [Nava 2007]
kcat in Taenia solium: 22.2 s-1 for 1-chloro-2,4-dinitrobenzene (recombinant enzyme, at 25°C) [Torres-Rivera 2008b]
Specific activity in Taenia solium: 0.7 µmol/min/mg (activity with trans-2-nonenal) [Plancarte 2004]; 6.6 µmol/min/mg (activity with 2,3-hexadienal) [Plancarte 2004]; 7.1 µmol/min/mg (activity with 1,2-dichloro-4-nitrobenzene) [Plancarte 2004]; 78 µmol/min/mg (activity with 1-chloro-2,4-dinitrobenzene) [Plancarte 2004]; 0.22 µmol/min/mg (using 1,2-dichloro-4-nitrobenzene as a substrate) [Torres-Rivera 2008b]; 0.4 µmol/min/mg (using trans-2-nonenal as a substrate) [Torres-Rivera 2008b]; 0.53 µmol/min/mg (using hexa 2,4-dienal as a substrate) [Torres-Rivera 2008b]; 2.48 µmol/min/mg (using cumene hydroperoxide as a substrate) [Torres-Rivera 2008b]; 3.51 µmol/min/mg (using ethacrynic acid as a substrate) [Torres-Rivera 2008b]; 51.5 µmol/min/mg (using 1-chloro-2,4-dinitrobenzene as a substrate) [Torres-Rivera 2008b]; 0.03 µmol/min/mg (with 2,4-hexadienal as a substrate) [Nava 2007]; 0.05 µmol/min/mg (with trans-2-nonenal as a substrate) [Nava 2007]; 0.067 µmol/min/mg (with 4-hydroxynonenal as a substrate) [Nava 2007]; 0.1 µmol/min/mg (with 1,2-dichloro-4-nitrobenzene as a substrate) [Nava 2007]; 0.9 µmol/min/mg (with 1-chloro-2,4-dinitrobenzene as a substrate) [Nava 2007]
Localisation in Taenia solium: cytosol [Torres-Rivera 2008b]; microsome [Nava 2007]
Source tissue in Taenia solium: cysticercus [Nava 2007]
Subunits in Taenia solium: dimer (2 * 26500, SDS-PAGE) [Plancarte 2004]; homodimer (2 * 26500, gel filtration) [Torres-Rivera 2008a]
Molecular weight in Taenia solium: 26500 Da (2 * 26500, SDS-PAGE) [Plancarte 2004]; 60000 Da [Plancarte 2004]; 26500 Da (2 * 26500, gel filtration) [Torres-Rivera 2008a]; 60000 Da (SDS-PAGE) [Torres-Rivera 2008a]; 26000 Da (around 26000 Da, SDS-PAGE) [Torres-Rivera 2008b]; 26500 Da (gel filtration) [Torres-Rivera 2008b]
pH optimum in Taenia solium: 6.5-7 [Plancarte 2004]; 6.6 [Nava 2007]
pI in Taenia solium: 7.07 [Plancarte 2004]; 7.1 (isoelectric focusing) [Torres-Rivera 2008a]
pH stability in Taenia solium: 6-7.5 (rapid decrease of activity on either side of pH 6.6) [Nava 2007]
Thermal stability in Taenia solium: 20 °C (30 min, stable) [Plancarte 2004]; 37 °C (30 min, stable) [Plancarte 2004]
Cloning in Taenia solium: expressed in Escherichia coli strain JM105 [Torres-Rivera 2008b]
Purification in Taenia solium: Sepharose-glutathione column chromatography [Torres-Rivera 2008b]
Names used in Taenia solium: SGST26.5 (isoform of 26500 Da) [Plancarte 2004]; glutathione S-transferase [Torres-Rivera 2008a, Torres-Rivera 2008b, Nava 2007]; GST [Torres-Rivera 2008a, Torres-Rivera 2008b, Nava 2007]; 26GST (26.5 kDa isozyme) [Torres-Rivera 2008b]

Protein in Danio rerio: studied in [Glisic 2015]; gstp1.2 (Q9DDU5) [Abunnaja 2017]
Substrates and products in Danio rerio: 1-chloro-2,4-dinitrobenzene + glutathione -> S-(2,4-dinitrophenyl)glutathione + HCl [Glisic 2015]; dehydroascorbate + glutathione -> ? (substrate for isoform Gsto2) [Glisic 2015]; dichloroacetic acid + glutathione -> ? (substrate for isoform Gstz1) [Glisic 2015]; ethacrynic acid + glutathione -> ? (substrate for isoforms Gstp1 and Gstp2) [Glisic 2015]; monochlorobimane + glutathione -> ? [Glisic 2015]; glutathione + 1-chloro-2,4-dinitrobenzene -> chloride + 2,4-dinitrophenyl-glutathione [Abunnaja 2017]
Metals and ions in Danio rerio: Co2+ (slight stimulation of activity) [Abunnaja 2017]
Inhibitors (-) in Danio rerio: Ca2+ (about 90% residual activity at 5 mM) [Abunnaja 2017]; Cd2+ (complete inhibition at 5 mM) [Abunnaja 2017]; Cu2+ (complete inhibition at 5 mM) [Abunnaja 2017]; Fe2+ (about 30% residual activity at 5 mM) [Abunnaja 2017]; Hg2+ (complete inhibition at 5 mM) [Abunnaja 2017]; Mg2+ (about 81% residual activity at 5 mM) [Abunnaja 2017]; Mn2+ (about 95% residual activity at 5 mM) [Abunnaja 2017]; Pb2+ (complete inhibition at 5 mM) [Abunnaja 2017]; Zn2+ (about 1% residual activity at 5 mM) [Abunnaja 2017]
KM in Danio rerio: 0.004 mM for monochlorobimane (isoform Gstt1a, at pH 6.5 and 25°C) [Glisic 2015]; 0.05 mM for monochlorobimane (isoform GstrI, at pH 6.5 and 25°C) [Glisic 2015]; 0.11 mM for monochlorobimane (isoform Gstm3, at pH 6.5 and 25°C) [Glisic 2015]; 0.18 mM for monochlorobimane (isoform Gstp2, at pH 6.5 and 25°C) [Glisic 2015]; 0.2 mM for Ethacrynic acid (isoform Gstp1, at pH 6.5 and 25°C) [Glisic 2015]; 0.22 mM for monochlorobimane (isoform Gstm1, at pH 6.5 and 25°C) [Glisic 2015]; 0.24 mM for Ethacrynic acid (isoform Gstp2, at pH 6.5 and 25°C) [Glisic 2015]; 0.25 mM for monochlorobimane (isoform Gstp1, at pH 6.5 and 25°C) [Glisic 2015]; 0.27 mM for glutathione (isoform Gstz1, at pH 6.5 and 25°C) [Glisic 2015]; 0.27 mM for Dichloroacetic acid (isoform Gstz1, at pH 6.5 and 25°C) [Glisic 2015]; 0.28 mM for 1-chloro-2,4-dinitrobenzene (isoform Gstp2, at pH 6.5 and 25°C) [Glisic 2015]; 0.32 mM for 1-chloro-2,4-dinitrobenzene (isoform Gstt1a, at pH 6.5 and 25°C) [Glisic 2015]; 0.39 mM for 1-chloro-2,4-dinitrobenzene (isoform Gstp1, at pH 6.5 and 25°C) [Glisic 2015]; 0.5 mM for glutathione (isoform Gstr1, at pH 6.5 and 25°C) [Glisic 2015]; 0.58 mM for glutathione (isoform Gstm1, at pH 6.5 and 25°C) [Glisic 2015]; 0.58 mM for 1-chloro-2,4-dinitrobenzene (isoform Gstr1, at pH 6.5 and 25°C) [Glisic 2015]; 0.75 mM for glutathione (isoform Gsta3, at pH 6.5 and 25°C) [Glisic 2015]; 0.82 mM for glutathione (isoform Gstp1, at pH 6.5 and 25°C) [Glisic 2015]; 1.08 mM for dehydroascorbate (isoform Gsto2, at pH 6.5 and 25°C) [Glisic 2015]; 1.19 mM for glutathione (isoform Gstp2, at pH 6.5 and 25°C) [Glisic 2015]; 1.68 mM for 1-chloro-2,4-dinitrobenzene (isoform Gsta3, at pH 6.5 and 25°C) [Glisic 2015]; 2.05 mM for glutathione (isoform Gstm3, at pH 6.5 and 25°C) [Glisic 2015]; 2.24 mM for 1-chloro-2,4-dinitrobenzene (isoform Gstm1, at pH 6.5 and 25°C) [Glisic 2015]; 2.91 mM for glutathione (isoform Gsto2, at pH 6.5 and 25°C) [Glisic 2015]; 3.69 mM for 1-chloro-2,4-dinitrobenzene (isoform Gstm3, at pH 6.5 and 25°C) [Glisic 2015]; 4.44 mM for glutathione (isoform Gstta1, at pH 6.5 and 25°C) [Glisic 2015]; 3.81 mM for glutathione (at pH 7.5 and 25°C) [Abunnaja 2017]; 6.76 mM for 1-chloro-2,4-dinitrobenzene (at pH 7.5 and 25°C) [Abunnaja 2017]
kcat in Danio rerio: 0.002 s-1 for Dichloroacetic acid (isoform Gstz1, at pH 6.5 and 25°C) [Glisic 2015]; 0.005 s-1 for glutathione (isoform Gstz1, at pH 6.5 and 25°C) [Glisic 2015]; 1.23 s-1 for Ethacrynic acid (isoform Gstp2, at pH 6.5 and 25°C) [Glisic 2015]; 2.24 s-1 for Ethacrynic acid (isoform Gstp1, at pH 6.5 and 25°C) [Glisic 2015]; 8.69 s-1 for glutathione (isoform Gsto2, at pH 6.5 and 25°C) [Glisic 2015]; 11.2 s-1 for glutathione (isoform Gstta1, at pH 6.5 and 25°C) [Glisic 2015]; 11.9 s-1 for dehydroascorbate (isoform Gsto2, at pH 6.5 and 25°C) [Glisic 2015]; 14.1 s-1 for glutathione (isoform Gstp2, at pH 6.5 and 25°C) [Glisic 2015]; 16.6 s-1 for glutathione (isoform Gsta3, at pH 6.5 and 25°C) [Glisic 2015]; 20.8 s-1 for glutathione (isoform Gstr1, at pH 6.5 and 25°C) [Glisic 2015]; 22.7 s-1 for glutathione (isoform Gstm1, at pH 6.5 and 25°C) [Glisic 2015]; 57.2 s-1 for glutathione (isoform Gstm3, at pH 6.5 and 25°C) [Glisic 2015]; 129 s-1 for glutathione (isoform Gstp1, at pH 6.5 and 25°C) [Glisic 2015]
Specific activity in Danio rerio: 0.04483 µmol/min/mg (with 1-chloro-2,4-dinitrobenzene as substrate, at pH 7.5 and 25°C) [Abunnaja 2017]
Localisation in Danio rerio: cytosol [Glisic 2015, Abunnaja 2017]
Source tissue in Danio rerio: brain (high expression of isoforms Gstz1, Gstp, Gstm, Gstr1, Mgst3a, and Mgst3b) [Glisic 2015]; gill (high expression of isoforms Gsto2, Gstp, Gstm, Gstr1, Mgst3a, and Mgst3b) [Glisic 2015]; intestine (high expression of isoforms Gsta, Gstp, Gstm, Gstr1, Mgst3a, and Mgst3b) [Glisic 2015]; kidney (high expression of isoforms Gstz1, Gstp, Gstm, Gstr1, Mgst3a, and Mgst3b) [Glisic 2015]; liver (high expression of isoforms Gstt1a, Gstz1, Gstp, Gstr1, Mgst3a, and Mgst3b) [Glisic 2015]; ovary (high expression of isoforms Gsto2, Gstp, Gstm, Gstr1, Mgst3a, and Mgst3b) [Glisic 2015]; testis (high expression of isoforms Gsta, Gstp, Gstm, Gstr1, Mgst3a, and Mgst3b) [Glisic 2015]
Subunits in Danio rerio: x * 25000, SDS-PAGE [Abunnaja 2017]; x * 23530, calculated from amino acid sequence [Abunnaja 2017]
pH optimum in Danio rerio: 7.5 [Abunnaja 2017]
pH range in Danio rerio: 6-8 (the enzyme is active between pH 6.0 and 8.0) [Abunnaja 2017]
Cloning in Danio rerio: expressed in Escherichia coli [Glisic 2015]; expressed in Escherichia coli BL21(DE3) cells [Abunnaja 2017]
Purification in Danio rerio: Ni-NTA column chromatography, and gel filtration [Glisic 2015]; glutathione-Sepharose column chromatography [Abunnaja 2017]
Names used in Danio rerio: glutathione-S-transferas [Glisic 2015]; GST [Glisic 2015]; Gsta (isoform) [Glisic 2015]; Gstm (isoform) [Glisic 2015]; GSTO2 (isoform) [Glisic 2015]; GSTP (isoform) [Glisic 2015]; Gstr1 (isoform) [Glisic 2015]; Gstt1a (isoform) [Glisic 2015]; Gstz1 (isoform) [Glisic 2015]; Mgst3a (isoform) [Glisic 2015]; Mgst3b (isoform) [Glisic 2015]; glutathione S-transferase Pi-1 [Abunnaja 2017]; GSTP1 [Abunnaja 2017]

Protein in Proteus mirabilis: AF 2924 [Piccolomini 1989]; studied in [Federici 2010]
Natural substrates and products in Proteus mirabilis: bacterial enzyme represents a defence against the effects of antibiotics [Piccolomini 1989]
Substrates and products in Proteus mirabilis: 1-chloro-2,4-dinitrobenzene + GSH -> S-(2,4-dinitrophenyl)glutathione + HCl [Piccolomini 1989]; 1-chloro-2,4-dinitrobenzene + glutathione -> S-(2,4-dinitrophenyl)glutathione + HCl (1-chloro-2,4-dinitrobenzene is conjugated through a classic SNAr reaction that proceeds in two steps with the formation of an intermediate Meisenheimer complex) [Federici 2010]; 1-fluoro-2,4-dinitrobenzene + glutathione -> S-(2,4-dinitrophenyl)glutathione + HF (1-fluoro-2,4-dinitrobenzene is conjugated through a classic SNAr reaction that proceeds in two steps with the formation of an intermediate Meisenheimer complex) [Federici 2010]; 4-nitrobenzyl chloride + glutathione -> S-(4-nitrobenzyl)glutathione + HCl (4-nitrobenzyl chloride is conjugated through a single-step bimolecular nucleophilic substitution (SN2) with a pentacoordinate intermediate) [Federici 2010]; ethacrynic acid + glutathione -> ? (ethacrynic acid is conjugated via a Michael addition reaction through the formation of an enole intermediate) [Federici 2010]
KM in Proteus mirabilis: 0.453 mM for 1-Fluoro-2,4-dinitrobenzene (pH 6.5, 25°C, mutant W164A) [Federici 2010]; 0.557 mM for glutathione (pH 6.5, 25°C, mutant H167A) [Federici 2010]; 0.577 mM for 1-Fluoro-2,4-dinitrobenzene (pH 6.5, 25°C, mutant F113A) [Federici 2010]; 0.599 mM for 1-Fluoro-2,4-dinitrobenzene (pH 6.5, 25°C, mutant H167A) [Federici 2010]; 0.651 mM for glutathione (pH 6.5, 25°C, wild-type enzyme) [Federici 2010]; 0.653 mM for glutathione (pH 6.5, 25°C, mutant S110A) [Federici 2010]; 0.69 mM for glutathione (pH 6.5, 25°C, mutant H167A) [Federici 2010]; 0.696 mM for glutathione (pH 6.5, 25°C, mutant S110A) [Federici 2010]; 0.732 mM for 1-chloro-2,4-dinitrobenzene (pH 6.5, 25°C, mutant W164A) [Federici 2010]; 0.76 mM for 1-Fluoro-2,4-dinitrobenzene (pH 6.5, 25°C, wild-type enzyme) [Federici 2010]; 1.262 mM for 1-chloro-2,4-dinitrobenzene (pH 6.5, 25°C, mutant F113A) [Federici 2010]; 1.298 mM for 1-Fluoro-2,4-dinitrobenzene (pH 6.5, 25°C, mutant S110A) [Federici 2010]; 1.393 mM for glutathione (pH 6.5, 25°C, mutant F113A) [Federici 2010]; 1.502 mM for glutathione (pH 6.5, 25°C, wild-type enzyme) [Federici 2010]; 1.863 mM for 1-chloro-2,4-dinitrobenzene (pH 6.5, 25°C, wild-type enzyme) [Federici 2010]; 1.95 mM for glutathione (pH 6.5, 25°C, mutant W164A) [Federici 2010]; 2.155 mM for glutathione (pH 6.5, 25°C, mutant W164A) [Federici 2010]; 2.432 mM for 1-chloro-2,4-dinitrobenzene (pH 6.5, 25°C, mutant S110A) [Federici 2010]; 3.607 mM for 1-chloro-2,4-dinitrobenzene (pH 6.5, 25°C, mutant H167A) [Federici 2010]; 5.509 mM for glutathione (pH 6.5, 25°C, mutant F113A) [Federici 2010]
kcat in Proteus mirabilis: 0.12 s-1 for glutathione (pH 6.5, 25°C, mutant F113A) [Federici 2010]; 0.2 s-1 for 1-chloro-2,4-dinitrobenzene (pH 6.5, 25°C, mutant F113A) [Federici 2010]; 0.43 s-1 for glutathione (pH 6.5, 25°C, mutant H167A) [Federici 2010]; 0.88 s-1 for glutathione (pH 6.5, 25°C, wild-type enzyme) [Federici 2010]; 1.03 s-1 for 1-Fluoro-2,4-dinitrobenzene (pH 6.5, 25°C, mutant F113A) [Federici 2010]; 1.56 s-1 for glutathione (pH 6.5, 25°C, mutant S110A) [Federici 2010]; 2.13 s-1 for 1-chloro-2,4-dinitrobenzene (pH 6.5, 25°C, wild-type enzyme) [Federici 2010]; 2.59 s-1 for 1-Fluoro-2,4-dinitrobenzene (pH 6.5, 25°C, mutant H167A) [Federici 2010]; 3.18 s-1 for 1-chloro-2,4-dinitrobenzene (pH 6.5, 25°C, mutant H167A) [Federici 2010]; 4.37 s-1 for glutathione (pH 6.5, 25°C, mutant H167A) [Federici 2010]; 4.7 s-1 for 1-chloro-2,4-dinitrobenzene (pH 6.5, 25°C, mutant S110A) [Federici 2010]; 6.38 s-1 for glutathione (pH 6.5, 25°C, mutant F113A) [Federici 2010]; 6.44 s-1 for glutathione (pH 6.5, 25°C, mutant S110A) [Federici 2010]; 6.78 s-1 for 1-Fluoro-2,4-dinitrobenzene (pH 6.5, 25°C, wild-type enzyme) [Federici 2010]; 8.66 s-1 for 1-Fluoro-2,4-dinitrobenzene (pH 6.5, 25°C, mutant S110A) [Federici 2010]; 12.2 s-1 for 1-Fluoro-2,4-dinitrobenzene (pH 6.5, 25°C, mutant W164A) [Federici 2010]; 12.4 s-1 for glutathione (pH 6.5, 25°C, wild-type enzyme) [Federici 2010]; 14.99 s-1 for glutathione (pH 6.5, 25°C, mutant W164A) [Federici 2010]; 21.44 s-1 for 1-chloro-2,4-dinitrobenzene (pH 6.5, 25°C, mutant W164A) [Federici 2010]; 29.7 s-1 for glutathione (pH 6.5, 25°C, mutant W164A) [Federici 2010]
Specific activity in Proteus mirabilis: 0.79 µmol/min/mg [Piccolomini 1989]; 0.001 µmol/min/mg (purified recombinant mutant W164A, pH 6.5, 25°C, substrate 4-nitrobenzyl chloride) [Federici 2010]; 0.001 µmol/min/mg (purified recombinant wild-type enzyme, pH 6.5, 25°C, substrate 4-nitrobenzyl chloride) [Federici 2010]; 0.002 µmol/min/mg (purified recombinant mutant H167A, pH 6.5, 25°C, substrate 4-nitrobenzyl chloride) [Federici 2010]; 0.004 µmol/min/mg (purified recombinant mutant S110a, pH 6.5, 25°C, substrate 4-nitrobenzyl chloride) [Federici 2010]; 0.005 µmol/min/mg (purified recombinant mutant F113A, pH 6.5, 25°C, substrate 4-nitrobenzyl chloride) [Federici 2010]; 0.011 µmol/min/mg (purified recombinant mutant F113A, pH 6.5, 25°C, substrate ethacrynic acid) [Federici 2010]; 0.017 µmol/min/mg (purified recombinant mutant H167A, pH 6.5, 25°C, substrate ethacrynic acid) [Federici 2010]; 0.035 µmol/min/mg (purified recombinant mutant S110a, pH 6.5, 25°C, substrate ethacrynic acid) [Federici 2010]; 0.081 µmol/min/mg (purified recombinant wild-type enzyme, pH 6.5, 25°C, substrate ethacrynic acid) [Federici 2010]; 0.088 µmol/min/mg (purified recombinant mutant W164A, pH 6.5, 25°C, substrate ethacrynic acid) [Federici 2010]; 0.17 µmol/min/mg (purified recombinant mutant F113A, pH 6.5, 25°C, substrate 1-chloro-2,4-dinitrobenzene) [Federici 2010]; 0.48 µmol/min/mg (purified recombinant mutant H167A, pH 6.5, 25°C, substrate 1-chloro-2,4-dinitrobenzene) [Federici 2010]; 0.67 µmol/min/mg (purified recombinant mutant F113A, pH 6.5, 25°C, substrate 1-fluoro-2,4-dinitrobenzene) [Federici 2010]; 1.08 µmol/min/mg (purified recombinant wild-type enzyme, pH 6.5, 25°C, substrate 1-chloro-2,4-dinitrobenzene) [Federici 2010]; 1.31 µmol/min/mg (purified recombinant mutant S110a, pH 6.5, 25°C, substrate 1-chloro-2,4-dinitrobenzene) [Federici 2010]; 1.91 µmol/min/mg (purified recombinant mutant H167A, pH 6.5, 25°C, substrate 1-fluoro-2,4-dinitrobenzene) [Federici 2010]; 3.31 µmol/min/mg (purified recombinant mutant S110a, pH 6.5, 25°C, substrate 1-fluoro-2,4-dinitrobenzene) [Federici 2010]; 3.69 µmol/min/mg (purified recombinant wild-type enzyme, pH 6.5, 25°C, substrate 1-fluoro-2,4-dinitrobenzene) [Federici 2010]; 7.89 µmol/min/mg (purified recombinant mutant W164A, pH 6.5, 25°C, substrate 1-fluoro-2,4-dinitrobenzene) [Federici 2010]; 22.69 µmol/min/mg (purified recombinant mutant W164A, pH 6.5, 25°C, substrate 1-chloro-2,4-dinitrobenzene) [Federici 2010]
Function in Proteus mirabilis: contribution of different residues in the GSH-binding site to GSH activation, structure analysis of wild-type and mutant enzymes by circular dichroism and fluorospectroscopic analysis, overview [Federici 2010]
Variants in Proteus mirabilis: F113A (site-directed mutagenesis of the H-site residue, the mutant shows altered substrate specificity and activity compared to the wild-type enzyme) [Federici 2010]; G8A (site-directed mutagenesis of the H-site residue) [Federici 2010]; H167A (site-directed mutagenesis of the H-site residue, the mutant shows altered substrate specificity and activity compared to the wild-type enzyme) [Federici 2010]; mutations at the H-site can be used to modulate activity at the level of the different catalytic mechanisms operating on the chosen substrates, each mutation showing a different fingerprint, overview [Federici 2010]; S110A (site-directed mutagenesis of the H-site residue, the mutant shows altered substrate specificity and activity compared to the wild-type enzyme) [Federici 2010]; W164A (site-directed mutagenesis of the H-site residue the mutant shows altered substrate specificity and activity compared to the wild-type enzyme) [Federici 2010]
Subunits in Proteus mirabilis: dimer (2 * 22500 (about)) [Piccolomini 1989]
Molecular weight in Proteus mirabilis: 22500 Da (2 * 22500 (about)) [Piccolomini 1989]
pH optimum in Proteus mirabilis: 6.5 (assay at) [Federici 2010]
pH range in Proteus mirabilis: 5-9 (activity range, profiles of wild-type and mutant enzymes, overview) [Federici 2010]
Temperature optimum in Proteus mirabilis: 45 °C (mutant F113A) [Federici 2010]; 50 °C (wild-type GST, and mutants S110A and W164A) [Federici 2010]; 60 °C (mutant H167A) [Federici 2010]
Cloning in Proteus mirabilis: expression of wild-type and mutant enzymes in Escherichia coli strain XL1-Blue [Federici 2010]
Purification in Proteus mirabilis: recombinant wild-type and mutant enzymes from Escherichia coli strain XL1-Blue by anion exchange chromatography, dialysis, ultrafiltration, and chromatofocussing [Federici 2010]
Names used in Proteus mirabilis: GSH transferase [Federici 2010]; PmGST [Federici 2010]

Protein in Gallus gallus: studied in [Yeung 1980]; Q9W6J2 [Xing 2007]; GSH-S transferase rho [Aydemir 2009]
Substrates and products in Gallus gallus: glutathione + 1,2-dichloro-4-nitrobenzene -> ? [Yeung 1980]; glutathione + 1,2-epoxy-3-(4-nitrophenoxy)propane -> ? [Yeung 1980]; glutathione + 1-chloro-2,4-dinitrobenzene -> S-2,4-dinitrophenylglutathione + HCl [Yeung 1980]; glutathione + 4-nitrobenzyl chloride -> ? [Yeung 1980]; glutathione + ethacrynic acid -> ? [Yeung 1980]; glutathione + trans-4-phenyl-3-buten-2-one -> ? [Yeung 1980]; obligate requirement for reduced glutathione as thiol donor [Yeung 1980]; RX + glutathione -> HX + R-S-glutathione (RX: R: aliphatic, aromatic or heterocyclic, X: sulfate, nitrite or halide, enzyme also catalyzes: the addition of aliphatic epoxides and arene oxides to glutathione, the reduction of polyol nitrate by glutathione to polyol and nitrite, certain isomerization reactions and disulfide interchange) [Yeung 1980]; glutathione + 1-chloro-2,4-dinitrobenzene -> S-(2,4-dinitrophenyl)glutathione + HCl [Xing 2007]; 1,3-bis-(2-chloroethyl)-1-nitrosourea + glutathione -> ? [Aydemir 2009]
Inhibitors (-) in Gallus gallus: hemin (competitive with 1-chloro-2,4-dinitrobenzene, non-competitive with glutathione) [Yeung 1980]; 1,3-Bis-(2-chloroethyl)-1-nitrosourea (competitive) [Aydemir 2009]; 2-mercaptoethanol (50% inhibition at 4 mM) [Aydemir 2009]; Cd2+ [Aydemir 2009]; Cu2+ [Aydemir 2009]; DTNB [Aydemir 2009]; DTT (50% inhibition at 10 mM) [Aydemir 2009]; EDTA [Aydemir 2009]; FeCl3 [Aydemir 2009]; Hg2+ (noncompetitive) [Aydemir 2009]; mercury acetate (50% inhibition at 28 nM) [Aydemir 2009]; Mn2+ [Aydemir 2009]; SDS [Aydemir 2009]; Thiourea [Aydemir 2009]; Triton X-100 [Aydemir 2009]; Urea [Aydemir 2009]; Zn2+ [Aydemir 2009]
Ki in Gallus gallus: 0.001 mM for hemin (with reduced glutathione) [Yeung 1980]
KM in Gallus gallus: 0.35 mM for reduced glutathione [Yeung 1980]; 1.92 mM for 1-chloro-2,4-dinitrobenzene [Yeung 1980]; 0.71 mM for 1,3-Bis-(2-chloroethyl)-1-nitrosourea (pH 7.5, 28°C, GSH-S transferase rho) [Aydemir 2009]
Specific activity in Gallus gallus: 0.03 µmol/min/mg (with 1-chloro-2,4-dinitrobenzene + glutathione or trans-4-phenyl-3-buten-2-one as substrate) [Yeung 1980]; 0.49 µmol/min/mg (with 1,2-epoxy-3-(4-nitrophenoxy)propane as substrate) [Yeung 1980]; 0.75 µmol/min/mg (with 4-nitrobenzyl chloride as substrate) [Yeung 1980]; 0.83 µmol/min/mg (with ethacrynic acid as substrate) [Yeung 1980]; 3.44 µmol/min/mg [Yeung 1980]; 20.39 µmol/min/mg (purified native GSH-S transferase rho) [Aydemir 2009]
Function in Gallus gallus: physiological function (the glutathione-S-transferases are a family of multifunctional enzymes involved in the detoxification of electrophilic xenobiotics primarily through conjugation to reduced glutathione) [Aydemir 2009]
Localisation in Gallus gallus: cytosol [Yeung 1980]
Source tissue in Gallus gallus: liver (foetal) [Yeung 1980]; egg shell [Xing 2007]; erythrocyte [Aydemir 2009]
Subunits in Gallus gallus: dimer (2 * 23000, SDS-PAGE) [Yeung 1980]; dimer (2 * 24000, GSH-S transferase rho, SDS-PAGE) [Aydemir 2009]
Molecular weight in Gallus gallus: 23000 Da (2 * 23000, SDS-PAGE) [Yeung 1980]; 45000 Da (gel filtration) [Yeung 1980]; 58000 Da (fusion protein GST-OCX-32, SDS-PAGE) [Xing 2007]; 24000 Da (2 * 24000, GSH-S transferase rho, SDS-PAGE) [Aydemir 2009]; 47500 Da (GSH-S transferase rho, gel filtration) [Aydemir 2009]
pH optimum in Gallus gallus: 8.8 [Yeung 1980]; 7.5 [Aydemir 2009]
pH range in Gallus gallus: 3-10 (activity pH profile of GSH-S transferase rho, overview) [Aydemir 2009]
Temperature optimum in Gallus gallus: 28 °C [Aydemir 2009]
pH stability in Gallus gallus: 4 (60 min, purified GSH-S transferase rho, loss of 70% activity) [Aydemir 2009]; 5 (60 min, purified GSH-S transferase rho, loss of 65% activity) [Aydemir 2009]; 6 (60 min, purified GSH-S transferase rho, loss of 55% activity) [Aydemir 2009]; 7 (60 min, purified GSH-S transferase rho, loss of 25% activity) [Aydemir 2009]; 7.5 (60 min, purified GSH-S transferase rho, no loss of activity) [Aydemir 2009]; 8 (60 min, purified GSH-S transferase rho, loss of 25% activity) [Aydemir 2009]; 9 (60 min, purified GSH-S transferase rho, loss of 40% activity) [Aydemir 2009]
Thermal stability in Gallus gallus: 45 °C (10 min, 50% loss of activity) [Yeung 1980]; 80 °C (complete inactivation after 10 min) [Yeung 1980]; 10 °C (60 min, purified GSH-S transferase rho, no loss of activity) [Aydemir 2009]; 20 °C (60 min, purified GSH-S transferase rho, loss of about 5% activity) [Aydemir 2009]; 30 °C (60 min, purified GSH-S transferase rho, loss of 40% activity) [Aydemir 2009]; 40 °C (60 min, purified GSH-S transferase rho, loss of over 95% activity) [Aydemir 2009]; 50 °C (5 min, purified GSH-S transferase rho, complete loss of activity) [Aydemir 2009]; 60 °C (2 min, purified GSH-S transferase rho, complete loss of activity) [Aydemir 2009]
Storage in Gallus gallus: -15°C, purified enzyme, loss of 10% activity after 5 days [Aydemir 2009]; 28°C, purified enzyme, loss of activity after 5 days, crude extract shows loss of activity after 2 days [Aydemir 2009]; 4°C, purified enzyme, loss of activity after 3 days [Aydemir 2009]
Cloning in Gallus gallus: expressed in Escherichia coli as fusion protein GST-OCX-32 [Xing 2007]
Purification in Gallus gallus: DEAE Sepharose column chromatography and nickel affinity chromatography [Xing 2007]; isozyme GSH-S transferase rho 340fold from erythrocytes by acetone precipitation, ethanol-chloroform treatment, two different steps of anion exchange chromatography, and gel filtration [Aydemir 2009]
Renaturation in Gallus gallus: in 6 M urea containing reduced/oxidized glutathione refolding solution [Xing 2007]
Names used in Gallus gallus: glutathione S-transferase [Xing 2007]; GST [Xing 2007]; GST-OCX-32 (fusion protein) [Xing 2007]; glutathione-S-transferase [Aydemir 2009]; GSH-S transferase rho [Aydemir 2009]; the enzyme belongs to the glutathione-S-transferase family of multifunctional enzymes [Aydemir 2009]

References:
[Yeung 1980] Yeung, T.C.; Gidari, A.S. Purification and properties of a chicken liver glutathione S-transferase (1980), Arch. Biochem. Biophys., 205, 404-411.
[Piccolomini 1989] Piccolomini, R.; Di Ilio, C.; Aceto, A.; Allocati, N.; Faraone, A.; Cellini, L.; Ravagnan, G.; Federici, G. Glutathione transferase in bacteria: subunit composition and antigenic characterization (1989), J. Gen. Microbiol., 135, 3119-3125.
[Plancarte 2004] Plancarte, A.; Rendon, J.L.; Landa, A. Purification, characterization and kinetic properties of the Taenia solium glutathione S-transferase isoform 26.5 kDa (2004), Parasitol. Res., 93, 137-144.
[Torres-Rivera 2008a] Torres-Rivera, A.; Landa, A. Glutathione transferases from parasites: a biochemical view (2008), Acta Trop., 105, 99-112.
[Torres-Rivera 2008b] Torres-Rivera, A.; Landa, A. Cooperative kinetics of the recombinant glutathione transferase of Taenia solium and characterization of the enzyme (2008), Arch. Biochem. Biophys., 477, 372-378.
[Xing 2007] Xing, J.; Wellman-Labadie, O.; Gautron, J.; Hincke, M.T. Recombinant eggshell ovocalyxin-32: Expression, purification and biological activity of the glutathione S-transferase fusion protein (2007), Comp. Biochem. Physiol. B, 147B, 172-177.
[Nava 2007] Nava, G.; Robert, L.; Plancarte, A. Characterization of Taenia solium cysticerci microsomal glutathione S-transferase activity (2007), Parasitol. Res., 101, 1373-1381.
[Aydemir 2009] Aydemir, T.; Kavrayan, D. Purification and characterization of glutathione-S-transferase from chicken erythrocyte (2009), Artif. Cells Blood Substit. Immobil. Biotechnol., 37, 92-100.
[Mathieu 2012] Mathieu, Y.; Prosper, P.; Buee, M.; Dumarcay, S.; Favier, F.; Gelhaye, E.; Gerardin, P.; Harvengt, L.; Jacquot, J.P.; Lamant, T.; Meux, E.; Mathiot, S.; Didierjean, C.; Morel, M. Characterization of a Phanerochaete chrysosporium glutathione transferase reveals a novel structural and functional class with ligandin properties (2012), J. Biol. Chem., 287, 39001-39011.
[Federici 2010] Federici, L.; Masulli, M.; Di Ilio, C.; Allocati, N. Characterization of the hydrophobic substrate-binding site of the bacterial beta class glutathione transferase from Proteus mirabilis (2010), Protein Eng. Des. Sel., 23, 743-750.
[Glisic 2015] Glisic, B.; Mihaljevic, I.; Popovic, M.; Zaja, R.; Loncar, J.; Fent, K.; Kovacevic, R.; Smital, T. Characterization of glutathione-S-transferases in zebrafish (Danio rerio) (2015), Aquat. Toxicol., 158, 50-62.
[Meux 2013] Meux, E.; Morel, M.; Lamant, T.; Gérardin, P.; Jacquot, J.; Dumarcay, S.; Gelhaye, E. New substrates and activity of Phanerochaete chrysosporium Omega glutathione transferases (2013), Biochimie, 95, 336-346.
[Abunnaja 2017] Abunnaja, M.S.; Kurogi, K.; Mohammed, Y.I.; Sakakibara, Y.; Suiko, M.; Hassoun, E.A.; Liu, M.C. Identification and characterization of the zebrafish glutathione S-transferase Pi-1 (2017), J. Biochem. Mol. Toxicol., 31, e21948 .